Probenecid
organism not stated, Comparative Toxicogenomics Database, MeSH D011339

Probenecid results in decreased activity of protein:
- ABCC1 (PMID 12387749)
- ABCC2 (PMID 20089784)
- SLCO1C1 (PMID 38761188)

Interactions in context:
- Probenecid inhibits the reaction [SLCO1C1 protein results in increased uptake of Thyroxine] (PMID 38761188)

Effects on cell and tissue processes:
- Probenecid analog affects blood coagulation, in Erythrocytes (PMID 38101600)
